Malonyl-CoA biosynthesis in Mannheimia succiniciproducens (strain KCTC 0769BP / MBEL55E)

Class: Lipid metabolism

Sub-pathway: malonyl-CoA from acetyl-CoA
Step 1 of 1: Acetyl-coenzyme A carboxylase carboxyl transferase subunit alpha, gene accA (MS0768), UniProt Q65UI5, EC 2.1.3.15
  N(6)-carboxybiotinyl-L-lysyl-[protein] + acetyl-CoA = N(6)-biotinyl-L-lysyl-[protein] + malonyl-CoA [RHEA:54728]
  Location: Cytoplasm
  Function: Component of the acetyl coenzyme A carboxylase (ACC) complex. First, biotin carboxylase catalyzes the carboxylation of biotin on its carrier protein (BCCP) and then the CO(2) group is transferred by the carboxyltransferase to acetyl-CoA to form malonyl-CoA.
  Evidence for the pathway: by sequence model
Step 1 of 1: Acetyl-coenzyme A carboxylase carboxyl transferase subunit beta, gene accD (MS1174), UniProt Q65TC9, EC 2.1.3.15
  N(6)-carboxybiotinyl-L-lysyl-[protein] + acetyl-CoA = N(6)-biotinyl-L-lysyl-[protein] + malonyl-CoA [RHEA:54728]
  Cofactors: Zn(2+)
  Location: Cytoplasm
  Evidence for the pathway: by sequence model
